Text mining of the figure suggests these Homo sapiens genes: TSPAN1, TSPAN8, TSPAN31, TSPAN5, TSPAN9, EGFR, MMP7

Caption: Functions of tetraspanins in GC. (A) Tetraspanins promoting GC progression: (a) Downregulation of TSPAN4 reduces GC cell proliferation. (b) In GC cells, TSPAN24/CD151 expression is positively associated with GC invasiveness due to the formation of a complex with integrin α3. PVT-1 increases TSPAN24 expression and inhibits miR-152 expression, promoting gastric carcinogenesis. (c) TSPAN1 enhances cell growth and infiltration in GC. miR-573 binds to the 3′UTR of TSPAN1, leading to cell cycle arrest in the G1/G0 phase and suppression of GC growth and infiltration. (d) TSPAN8 enhances GC cell growth and migration by activating the EGFR pathway. (e) Co-expression of TSPAN29/CD9 and proHB-EGF may be involved in gastric carcinogenesis. LSD1 upregulates TSPAN29/CD9 by decreasing miR-142-5p levels, promoting GC migration. (f) TSPAN31 enhances the growth and movement of GC cells by suppressing cell death when METTL1 and CCT2 are co-expressed. (B) Tetraspanins suppressing GC progression: (a) Aberrant CpG hypermethylation of the TSPAN28/CD81 promoter reduces mRNA expression and impairs the ability of GC cells to form colonies. (b) TSPAN27/CD82 suppresses GC invasion by suppressing the activation of ERK1/2, EGFR and MMP7. (c) TSPAN5 inhibits GC cell proliferation, migration and colony formation by regulating the G1 to S phase transition. (d) TSPAN9 inhibits the ERK1/2 pathway, leading to downregulation of MMP-9 and uPA. The extracellular secretory protein, EMILIN1, inhibits the FAK-RAS-ERK1/2 signaling pathway, resulting in increased TSPAN9 expression and inhibition of GC cell migration and invasion. TSPAN9 also interacts with PI3K to block PI3K-Akt-mTOR signaling, enhancing autophagy. (e) TSPAN21 inhibits MMP7, controlling cell metastasis, invasion and survival. GC, gastric cancer; TSPAN, tetraspanin; PVT-1, plasmacytoma variant translocation-1; miR, microRNA; UTR, untranslated region; LSD1, lysine-specific demethylase 1; METTL1, methyltransferase like 1; CCT2, recombinant chaperonin containing tCP1, subunit 2; MMP, matrix metalloproteinase; uPA, urokinase plasminogen activator; EMILIN1, elastin microfibril interface located protein 1; FAK, focal adhesion kinase; RAS, rennin-angiotensin system; mTOR, mammalian target of rapamycin
Paper: Tetraspanins in digestive‑system cancers: Expression, function and therapeutic potential (Review). Kexin Chen, et al. Mol Med Rep. 2024 Nov;30(5). PMC11411235, F2
Pathway figure: Functions of tetraspanins in GC
